Mrvi1: innate immunity interactions
Curated in InnateDB. Organism: Mus musculus.

- Tal1 interacts with Mrvi1 (physical association; Mrvi1 dna). chromatin immunoprecipitation assay, hematopoietic progenitor cell, hematopoietic cell line, PMID 19346495